Reaction: coproporphyrinogen I (MNXM1322) + 4 CO2 (MNXM13) = 4 H(+) (MNXM1) + uroporphyrinogen I (MNXM726770)
Mass and charge balanced.

The same reaction in each source database:
- BiGG: 4 CO2 CO2 + Coproporphyrinogen I = 4 H+ + Uroporphyrinogen I(8-)
- BiGG: 4 CO2 CO2 + Coproporphyrinogen I = 4 H+ + Uroporphyrinogen I
- KEGG: Uroporphyrinogen I <=> Coproporphyrinogen I + 4 CO2
- MetaCyc: uroporphyrinogen-I + 4 H+ => coproporphyrinogen I + 4 CO2
- Rhea: uroporphyrinogen I + 4 H(+) = coproporphyrinogen I + 4 CO2
- ModelSEED: 4 H+ + UroporphyrinogenI = 4 CO2 + CoproporphyrinogenI
- VMH: 4 h + UroporphyrinogenI => 4 Carbon dioxide + Coproporphyrinogen I
- VMH: 4 h + UroporphyrinogenI => Coproporphyrinogen I + 4 Carbon dioxide

Names: Uroporphyrinogen Decarboxylase; Uroporphyrinogen decarboxylase (uroporphyrinogen I); Uroporphyrinogen I carboxy-lyase Porphyrin and chlorophyll metabolism; uroporphyrinogen I carboxy-lyase; Uroporphyrinogen I carboxy-lyase; R04972; uroporphyrinogen decarboxylase (uroporphyrinogen I); uroporphyrinogendecarboxylase-uroporphyrinogenI; RXN-10642.d; uroporphyrinogen decarboxylase
EC numbers: 4.1.1.37 (uroporphyrinogen decarboxylase)
Source identifiers: BiGG HMR_4772, BiGG UPPDC2, BiGG UPPDC2_1, BiGG r0774, KEGG R04972, MetaCyc RXN-10642, Rhea 31239, ModelSEED rxn03384, ModelSEED rxn35415, VMH HMR_4772, VMH UPPDC2b, VMH r0774
MetaNetX MNXR146716
